Characterised fungal biosynthetic genes: arthripenoids (FunBGCs)

Organism: Nectria sp. Z14-w

Genes, in cluster order
- ntnJ (AYO60871.1; 420 aa, +): FAD-dependent monooxygenase NtnJ